Organism: Escherichia coli O7:K1 (strain IAI39 / ExPEC)

Member: Chitooligosaccharide deacetylase, gene chbG (ECIAI39_1321), UniProt B7NT44, EC 3.5.1.105
  N,N'-diacetylchitobiose + H2O = N-acetyl-beta-D-glucosaminyl-(1->4)-D-glucosamine + acetate [RHEA:27469]
  diacetylchitobiose-6'-phosphate + H2O = N'-monoacetylchitobiose-6'-phosphate + acetate [RHEA:35083]
  Cofactors: Mg(2+)
  Location: Cytoplasm
  Evidence for the pathway: by sequence model

Pathway: chitin degradation (glycan degradation) in Escherichia coli O7:K1 (strain IAI39 / ExPEC).
